Vitamin D (calciferol) metabolism
Signed pathway graph from Reactome. Organism: Homo sapiens.

H+ activates or gives rise to (+) Calcitriol; H2O; TPN
O2 activates or gives rise to (+) Calcitriol; H2O; TPN
TPNH activates or gives rise to (+) Calcitriol; H2O; TPN
CYP27B1 activates or gives rise to (+) Calcitriol
Calcitriol activates or gives rise to (+) H2O; TPN
CYP2R1 activates or gives rise to (+) TPN
LRP2 activates or gives rise to (+) Cubilin:DBP:Calcidiol
Provitamin D3 activates or gives rise to (+) Vitamin D3
Vitamin D3 is released or formed from DBP:vitamin D3
Vitamin D3 activates or gives rise to (+) H2O; TPN
DBP:vitamin D3 is a complex of Vitamin D3, UniProt:P02774 GC subunit 17 474 17-474
UniProt:P02774 GC subunit 17 474 17-474 is released or formed from DBP:vitamin D3
DBP:Calcidiol is a complex of UniProt:P02774 GC subunit 17 474 17-474
Cubilin:DBP:Calcidiol is a complex of DBP:Calcidiol, UniProt:O60494 CUBN subunit 36 3623 36-3623
Cubilin:DBP:Calcidiol activates or gives rise to (+) Cubilin:DBP:Calcidiol
UniProt:O60494 CUBN subunit 36 3623 36-3623 is released or formed from LGMN, Cubilin:DBP:Calcidiol

Genes (7): CUBN, CYP27B1, CYP2R1, DBP, GC, LGMN, LRP2